YHL026C (SGD:S000001018)
GO-CAM causal activity model. Organism: Saccharomyces cerevisiae S288C.

Annotated activities:
- YHL026C has no recorded biological process [no data found: GO_REF:0000015]
- YHL026C has no recorded molecular function [no data found: GO_REF:0000015]
Other statements:
- YHL026C (located in cell periphery) [high throughput direct assay: PMID 26928762]